phenyl adenosylcobamide biosynthesis from adenosylcobinamide-GDP (MetaCyc pathway)

3 reactions in ModelSEED biochemistry, ordered through shared intermediates.

1. Phenol + Nicotinate ribonucleotide => H+ + Niacin + Phenyl 5-phospho-alpha-D-ribofuranoside
  nicotinate D-ribonucleotide:phenol phospho-D-ribosyltransferase, rxn40358; EC 2.4.2.55
2. Adenosylcobinamide-GDP + Phenyl 5-phospho-alpha-D-ribofuranoside <=> H+ + GMP + phenyl cobamide 5'-phosphate
  unnamed reaction, rxn48351
3. H2O + phenyl cobamide 5'-phosphate <=> Phosphate + phenyl cobamide
  unnamed reaction, rxn44640

Classes: Adenosylcobamide Biosynthesis; Cobamide de novo Biosynthesis; Cobamide Biosynthesis; Vitamin Biosynthesis; Cofactor, Prosthetic Group, Electron Carrier, and Vitamin Biosynthesis